References for The Hantavirus Gc Envelope Fusion Glycoprotein (Gc-EFG) Family (TC 1.G.20)
============================================================

Barriga, G.P., F. Villalón-Letelier, C.L. Márquez, E.A. Bignon, R. Acuña, B.H. Ross, O. Monasterio, G.A. Mardones, S.E. Vidal, and N.D. Tischler. (2016). Inhibition of the Hantavirus Fusion Process by Predicted Domain III and Stem Peptides from Glycoprotein Gc. PLoS Negl Trop Dis 10: e0004799.
Hulswit, R.J.G., G.C. Paesen, T.A. Bowden, and X. Shi. (2021). Recent Advances in Bunyavirus Glycoprotein Research: Precursor Processing, Receptor Binding and Structure. Viruses 13:.
Jin, M., J. Park, S. Lee, B. Park, J. Shin, K.J. Song, T.I. Ahn, S.Y. Hwang, B.Y. Ahn, and K. Ahn. (2002). Hantaan virus enters cells by clathrin-dependent receptor-mediated endocytosis. Virology 294: 60-69.
Pekosz, A., C. Griot, N. Nathanson, and F. Gonzalez-Scarano. (1995). Tropism of bunyaviruses: evidence for a G1 glycoprotein-mediated entry pathway common to the California serogroup. Virology 214: 339-348.
Plassmeyer, M.L., S.S. Soldan, K.M. Stachelek, J. Martín-García, and F. González-Scarano. (2005). California serogroup Gc (G1) glycoprotein is the principal determinant of pH-dependent cell fusion and entry. Virology 338: 121-132.
Shtanko, O., R.A. Nikitina, C.Z. Altuntas, A.A. Chepurnov, and R.A. Davey. (2014). Crimean-Congo hemorrhagic fever virus entry into host cells occurs through the multivesicular body and requires ESCRT regulators. PLoS Pathog 10: e1004390.
Suda, Y., S. Fukushi, H. Tani, S. Murakami, M. Saijo, T. Horimoto, and M. Shimojima. (2016). Analysis of the entry mechanism of Crimean-Congo hemorrhagic fever virus, using a vesicular stomatitis virus pseudotyping system. Arch Virol 161: 1447-1454.
Xiao, X., Y. Feng, Z. Zhu, and D.S. Dimitrov. (2011). Identification of a putative Crimean-Congo hemorrhagic fever virus entry factor. Biochem. Biophys. Res. Commun. 411: 253-258.